SULT2B1 (Sulfotransferase 2B1, O00204, 2), Homo sapiens
=======================================================

Lipid metabolism enzyme curated in SwissLipids (SLP:000001654). Curated reactions: 2.

- 1 3beta-hydroxyandrost-5-en-17-one + 1 3'-phosphoadenosine-5'-phosphosulfate => 1 H+ + 1 3beta-hydroxyandrost-5-en-17-one 3-sulfate + 1 adenosine 3',5'-bisphosphate [RHEA:51217]
- 1 3'-phosphoadenosine-5'-phosphosulfate + 1 pregnenolone => 1 pregnenolone sulfate + 1 H+ + 1 adenosine 3',5'-bisphosphate [RHEA:52357]